MNXR184532: reaction in the MetaNetX namespace

Reaction: Gibberellin A9 + CO2 + 4 Flavin + 6 H2O = gibberellin A12 + 4 Reduced flavin + 4 O2
Not balanced or not checked.

The same reaction in each source database:
- ModelSEED rxn42306: 4 O2 + Gibberellin A12 + 4 Reduced flavin = 6 H2O + CO2 + 3 H+ + Gibberellin A9 + 4 Flavin
